The AOP framework on ROS-mediated oxidative stress induced vascular disrupting effects
Adverse outcome pathway 511, AOP-Wiki

Abstract:
BACKGROUND: CVDs are the leading cause of morbidity and mortality worldwide. Vascular network is an essential channel of the chemical’s ADME process and an important target of toxic effect. Elucidating the AOP of vascular disrupting effects has an essential implication for identifying the vascular toxicological mechanism and supporting regulatory decision making. Some chemicals have been proven to be potential vascular disrupting compounds (pVDCs) altering the expression, activity, or function of molecular signals regulating blood vessel development and remodeling, and the critical event involves ROS-mediated oxidative stress.
RELEVANCE and APPLICATION: Vascular disruption is a broad concept. The intended use of this AOP in a regulatory context is the predictive toxicology of vascular disrupting hazards, especially for integrating data from high-throughput screening (HTS) assays into cell agent-based models for predicting vascular toxicology. As part of an integrated assessment of toxicity, this AOP can identify useful information for assessing adverse outcomes relevant to risk assessment and efficient use of resources for validation through predictive models related to vascular toxicity. AOP-based computer models that simulate vascular development can usher-in new virtual screening techniques to predict what might happen to the vascular when exposed to chemicals across different dose-time-stage scenarios[1, 2].

Events in order:
1. Molecular initiating event: Increase, Reactive oxygen species [cellular level]
2. Key event: Increase, Oxidative Stress [molecular level]
3. Key event: Activation of inflammation pathway [cellular level]
4. Key event: Activated ANG/Tie2 pathway [molecular level]
5. Key event: Activation, Dll4-Notch pathway [cellular level]
6. Key event: Activated BMP/TGF-beta pathway [cellular level]
7. Key event: Activated Wnt/Frizzled pathway [cellular level]
8. Key event: KE4 : Uncoupling, eNOS [cellular level]
9. Key event: Activated AKT/ERK/PI3K pathway [cellular level]
10. Key event: Inhibition VEGF/VEGFR pathway [cellular level]
11. Key event: Increase, Mitochondrial dysfunction [cellular level]
12. Key event: increased，Vascular endothelial dysfunction [tissue level]
13. Key event: Vascular barrier disruption [tissue level]
14. Key event: Impaired Platelet Aggregation [tissue level]
15. Key event: Angiogenesis dysfunction [organ level]
16. Adverse outcome: Increase, Vascular disrupting effects [individual level]

Causal links:
- Increase, Reactive oxygen species -> Increase, Oxidative Stress (adjacent, evidence high, quantitative understanding high)
- Increase, Oxidative Stress -> Activation of inflammation pathway (adjacent, evidence high, quantitative understanding high)
- Increase, Oxidative Stress -> Activated ANG/Tie2 pathway (adjacent, evidence moderate, quantitative understanding moderate)
- Increase, Oxidative Stress -> Activation, Dll4-Notch pathway (adjacent, evidence high, quantitative understanding high)
- Increase, Oxidative Stress -> Activated BMP/TGF-beta pathway (adjacent, evidence low, quantitative understanding low)
- Increase, Oxidative Stress -> Activated Wnt/Frizzled pathway (adjacent, evidence low, quantitative understanding low)
- Increase, Oxidative Stress -> KE4 : Uncoupling, eNOS (adjacent, evidence high, quantitative understanding high)
- Increase, Oxidative Stress -> Activated AKT/ERK/PI3K pathway (adjacent, evidence moderate, quantitative understanding moderate)
- Increase, Oxidative Stress -> Inhibition VEGF/VEGFR pathway (adjacent, evidence high, quantitative understanding high)
- Increase, Oxidative Stress -> Increase, Mitochondrial dysfunction (adjacent, evidence high, quantitative understanding high)
- Activation of inflammation pathway -> increased，Vascular endothelial dysfunction (adjacent, evidence high, quantitative understanding high)
- Activated ANG/Tie2 pathway -> increased，Vascular endothelial dysfunction (adjacent, evidence high, quantitative understanding high)
- Activation, Dll4-Notch pathway -> increased，Vascular endothelial dysfunction (adjacent, evidence high, quantitative understanding high)
- Activated BMP/TGF-beta pathway -> increased，Vascular endothelial dysfunction (adjacent, evidence high, quantitative understanding high)
- Activated Wnt/Frizzled pathway -> increased，Vascular endothelial dysfunction (adjacent, evidence high, quantitative understanding high)
- KE4 : Uncoupling, eNOS -> increased，Vascular endothelial dysfunction (adjacent, evidence high, quantitative understanding high)
- Activated AKT/ERK/PI3K pathway -> increased，Vascular endothelial dysfunction (adjacent, evidence high, quantitative understanding high)
- Inhibition VEGF/VEGFR pathway -> increased，Vascular endothelial dysfunction (adjacent, evidence high, quantitative understanding high)
- Increase, Mitochondrial dysfunction -> increased，Vascular endothelial dysfunction (adjacent, evidence high, quantitative understanding high)
- increased，Vascular endothelial dysfunction -> Impaired Platelet Aggregation (adjacent, evidence high, quantitative understanding high)
- increased，Vascular endothelial dysfunction -> Angiogenesis dysfunction (adjacent, evidence high, quantitative understanding high)
- increased，Vascular endothelial dysfunction -> Vascular barrier disruption (adjacent, evidence high, quantitative understanding high)
- Vascular barrier disruption -> Increase, Vascular disrupting effects (adjacent, evidence high, quantitative understanding high)
- Impaired Platelet Aggregation -> Increase, Vascular disrupting effects (adjacent, evidence high, quantitative understanding high)
- Angiogenesis dysfunction -> Increase, Vascular disrupting effects (adjacent, evidence high, quantitative understanding high)

Taxa (evidence): human (high), mouse (high), zebrafish (high)
Life stages: All life stages (high)
Sex: Mixed (high)

Background:
This AOP focuses on the vascular disrupting effect via ROS-mediated oxidative stress.The postulated molecular initiating event (MIE) for this AOP, may be invoked by effects on ROS-mediated oxidative stress. Downstream key events (KE) include Oxidative stress, Inflammatory, Activated ANG/Tie2 pathway, Activated Dll4-Notch pathway, Activated BMP/TGF-beta pathway, Activated Wnt/Frizzled pathway, Uncoupling, eNOS, Activated AKT/ERK/PI3K pathway, Inhibited VEGF/VEGFR pathway, Mitochondrial dysfunction, Vascular endothelial dysfunction. KE relationships (KERs) lead to Endothelial dysfunction and Vascular barrier dysruption, Angiogenesis dysfunction, and Impaired Platelet Aggregation. The severity of adverse outcomes (vascular disrupting effects) would ultimately vary by anatomical region, organ system, and physiological state when an MIE is invoked. Furthermore, in order to elucidate the AOP of vascular disrupting effect better, the established AOPs are included.

Overall assessment:
The biological plausibility of KERs is strong due to the available mechanistic evidence present in studies from a wide variety of taxa. Support for the essentiality of the key events can be obtained from a wide diversity of taxonomic groups, with lab mice, cell lines, and zebrafish. Previous studies provided evidence such as antagonism, knock-outs or knock-ins to probe the necessity of MIE and KE. And many studies explored the dose concordance, incidence concordance, and temporal concordance of KERs. Furthermore, the AOP can be anticipated based on broader chemical-specific knowledge.

Domain of applicability:
- Life Stage Applicability
The AOPs are not life stage specific
- Taxonomic Applicability
Term | Scientific Term | Evidence | Link
Human | Homo sapiens | High | https://www.ncbi.nlm.nih.gov/Taxonomy/Browser/wwwtax.cgi?mode=Info&id=9606
Mouse | Mus musculus | High | https://www.ncbi.nlm.nih.gov/Taxonomy/Browser/wwwtax.cgi?mode=Info&id=10090
Zebrafish | Danio rerio | High | https://www.ncbi.nlm.nih.gov/Taxonomy/Browser/wwwtax.cgi?mode=Info&id=7955
3. Sex Applicability
Mixed

Essentiality of the key events:
The biological plausibility of KERs is strong due to the available mechanistic evidence present in studies from a wide variety of taxa. ROS-mediated oxidative stress causes a variety of cellular responses. There are some studies used a weight-of-evidence approach in analyzing TOXCAST data and proposed the putative AOP pathway from MIE Increased Reactive Oxygen Species to KE Oxidative Stress to KE Increase, Inflammation. Furthermore, The essentiality of KERs is strong due to a variety of evidence from different controlled experimental designs with controls. Support for the essentiality of the key events can be obtained from a wide diversity of taxonomic groups, with lab mice, cell lines, and zebrafish. The empirical support of KERs is largely found in toxicological studies derived from reference chemicals with dose-response and temporal concordance assessed.

Weight of evidence:
The QWOE approach is an analytical method that utilizes causality criteria to assess the evidence-supported postulated AOP[4]. Firstly, the hypothesis of action was presented and the quantitative evaluation of evidence ranging from no evidence (0) to strong for each category (3, strong and −3, strong counter) utilizing the evolved MIEs, KEs, and KERs. Subsequently, a ranked importance-based numerical weight was assigned to Bradford Hill causal considerations, and the composite score and confidence score for MIEs, KEs, and entire AOP were evaluated. All in all, the evidences of biological plausibility, essentiality, empirical evidence of dose-response, incidence and temporal concordance, consistency (among different biological contexts), and analogy (consistency across structurally similar chemicals) are strong in this AOP.

Known modulating factors:
Modulating Factor (MF) | Influence or Outcome | KER(s) involved
| |

Quantitative considerations:
Optional field to provide quantitative weight of evidence descriptors.

References:
[1] ELLIS-HUTCHINGS R G, SETTIVARI R S, MCCOY A T, et al. Embryonic vascular disruption adverse outcomes: Linking high throughput signaling signatures with functional consequences [J]. Reproductive toxicology (Elmsford, NY), 2017, 70: 82-96.
[2] KLEINSTREUER N C, JUDSON R S, REIF D M, et al. Environmental impact on vascular development predicted by high-throughput screening [J]. Environ Health Perspect, 2011, 119(11): 1596-603.
[3] LIND L, ARAUJO J A, BARCHOWSKY A, et al. Key Characteristics of Cardiovascular Toxicants [J]. Environ Health Perspect, 2021, 129(9): 95001.
[4] BECKER R A, DELLARCO V, SEED J, et al. Quantitative weight of evidence to assess confidence in potential modes of action [J]. Regulatory toxicology and pharmacology : RTP, 2017, 86: 205-20.
[5] HE F, RU X, WEN T. NRF2, a Transcription Factor for Stress Response and Beyond [J]. International journal of molecular sciences, 2020, 21(13).
[6] KIM Y W, BYZOVA T V. Oxidative stress in angiogenesis and vascular disease [J]. Blood, 2014, 123(5): 625-31.
[7] REY S, SEMENZA G L. Hypoxia-inducible factor-1-dependent mechanisms of vascularization and vascular remodelling [J]. Cardiovascular research, 2010, 86(2): 236-42.
[8] KIRKMAN D L, ROBINSON A T, ROSSMAN M J, et al. Mitochondrial contributions to vascular endothelial dysfunction, arterial stiffness, and cardiovascular diseases [J]. American journal of physiology Heart and circulatory physiology, 2021, 320(5): H2080-h100.
[9] FAGIANI E, CHRISTOFORI G. Angiopoietins in angiogenesis [J]. Cancer letters, 2013, 328(1): 18-26.
[10] COSENTINO F, LüSCHER T F. Maintenance of vascular integrity: role of nitric oxide and other bradykinin mediators [J]. European heart journal, 1995, 16 Suppl K: 4-12.
[11] ZHOU W, LIU K, ZENG L, et al. Targeting VEGF-A/VEGFR2 Y949 Signaling-Mediated Vascular Permeability Alleviates Hypoxic Pulmonary Hypertension [J]. Circulation, 2022, 146(24): 1855-81.
[12] MORELLO F, PERINO A, HIRSCH E. Phosphoinositide 3-kinase signalling in the vascular system [J]. Cardiovascular research, 2009, 82(2): 261-71.
[13] LOBOV I B, CHEUNG E, WUDALI R, et al. The Dll4/Notch pathway controls postangiogenic blood vessel remodeling and regression by modulating vasoconstriction and blood flow [J]. Blood, 2011, 117(24): 6728-37.
[14] WEI Y, GONG J, XU Z, et al. Nrf2 in ischemic neurons promotes retinal vascular regeneration through regulation of semaphorin 6A [J]. Proceedings of the National Academy of Sciences of the United States of America, 2015, 112(50): E6927-36.
[15] SEGARRA M, OHNUKI H, MARIC D, et al. Semaphorin 6A regulates angiogenesis by modulating VEGF signaling [J]. Blood, 2012, 120(19): 4104-15.
[16] DEANFIELD J E, HALCOX J P, RABELINK T J. Endothelial function and dysfunction: testing and clinical relevance [J]. Circulation, 2007, 115(10): 1285-95.
[17] GODO S, SHIMOKAWA H. Endothelial Functions [J]. Arteriosclerosis, thrombosis, and vascular biology, 2017, 37(9): e108-e14.
[18] INCALZA M A, D'ORIA R, NATALICCHIO A, et al. Oxidative stress and reactive oxygen species in endothelial dysfunction associated with cardiovascular and metabolic diseases [J]. Vascul Pharmacol, 2018, 100: 1-19.
[19] WEI Y, GONG J, XU Z, et al. Nrf2 promotes reparative angiogenesis through regulation of NADPH oxidase-2 in oxygen-induced retinopathy [J]. Free radical biology & medicine, 2016, 99: 234-43.
[20] KIM Y W, WEST X Z, BYZOVA T V. Inflammation and oxidative stress in angiogenesis and vascular disease [J]. Journal of molecular medicine (Berlin, Germany), 2013, 91(3): 323-8.
[21] REDZA-DUTORDOIR M, AVERILL-BATES D A. Activation of apoptosis signalling pathways by reactive oxygen species [J]. Biochimica et biophysica acta, 2016, 1863(12): 2977-92.
[22] FERRI K F, KROEMER G. Organelle-specific initiation of cell death pathways [J]. Nature cell biology, 2001, 3(11): E255-63.
[23] JIN Z, EL-DEIRY W S. Overview of cell death signaling pathways [J]. Cancer biology & therapy, 2005, 4(2): 139-63.
[24] ZHONG X, QIU J, KANG J, et al. Exposure to tris(1,3-dichloro-2-propyl) phosphate (TDCPP) induces vascular toxicity through Nrf2-VEGF pathway in zebrafish and human umbilical vein endothelial cells [J]. Environmental pollution (Barking, Essex : 1987), 2019, 247: 293-301.
[25] WEI Y, GONG J, THIMMULAPPA R K, et al. Nrf2 acts cell-autonomously in endothelium to regulate tip cell formation and vascular branching [J]. Proceedings of the National Academy of Sciences of the United States of America, 2013, 110(41): E3910-8.
[26] XU Z, WEI Y, GONG J, et al. NRF2 plays a protective role in diabetic retinopathy in mice [J]. Diabetologia, 2014, 57(1): 204-13.
[27] WEI Y, GONG J, YOSHIDA T, et al. Nrf2 has a protective role against neuronal and capillary degeneration in retinal ischemia-reperfusion injury [J]. Free radical biology & medicine, 2011, 51(1): 216-24.
[28] CIMINO F, SPECIALE A, ANWAR S, et al. Anthocyanins protect human endothelial cells from mild hyperoxia damage through modulation of Nrf2 pathway [J]. Genes & nutrition, 2013, 8(4): 391-9.
[29] CHEN B, LU Y, CHEN Y, et al. The role of Nrf2 in oxidative stress-induced endothelial injuries [J]. The Journal of endocrinology, 2015, 225(3): R83-99.
[30] ISHIKADO A, SONO Y, MATSUMOTO M, et al. Willow bark extract increases antioxidant enzymes and reduces oxidative stress through activation of Nrf2 in vascular endothelial cells and Caenorhabditis elegans [J]. Free radical biology & medicine, 2013, 65: 1506-15.
[31] HAN S G, HAN S S, TOBOREK M, et al. EGCG protects endothelial cells against PCB 126-induced inflammation through inhibition of AhR and induction of Nrf2-regulated genes [J]. Toxicol Appl Pharmacol, 2012, 261(2): 181-8.
[32] ZHANG J, FUKUHARA S, SAKO K, et al. Angiopoietin-1/Tie2 signal augments basal Notch signal controlling vascular quiescence by inducing delta-like 4 expression through AKT-mediated activation of beta-catenin [J]. The Journal of biological chemistry, 2011, 286(10): 8055-66.
[33] ORRENIUS S, GOGVADZE V, ZHIVOTOVSKY B. Calcium and mitochondria in the regulation of cell death [J]. Biochemical and biophysical research communications, 2015, 460(1): 72-81.
[34] ZHANG X, ZHENG C, GAO Z, et al. PKM2 promotes angiotensin-II-induced cardiac remodelling by activating TGF-β/Smad2/3 and Jak2/Stat3 pathways through oxidative stress [J]. Journal of cellular and molecular medicine, 2021, 25(22): 10711-23.
[35] ZHANG Q, XUE T, GUAN J, et al. Irigenin alleviates angiotensin II-induced oxidative stress and apoptosis in HUVEC cells by activating Nrf2 pathway [J]. Drug development research, 2021, 82(7): 999-1007.
[36] TAKESHITA K, SATOH M, II M, et al. Critical role of endothelial Notch1 signaling in postnatal angiogenesis [J]. Circulation research, 2007, 100(1): 70-8.
[37] HAYASHI H, KUME T. Foxc transcription factors directly regulate Dll4 and Hey2 expression by interacting with the VEGF-Notch signaling pathways in endothelial cells [J]. PloS one, 2008, 3(6): e2401.
[38] ZOU J, FEI Q, XIAO H, et al. VEGF-A promotes angiogenesis after acute myocardial infarction through increasing ROS production and enhancing ER stress-mediated autophagy [J]. Journal of cellular physiology, 2019, 234(10): 17690-703.
[39] MDKHANA B, GOEL S, SALEH M A, et al. Role of oxidative stress in angiogenesis and the therapeutic potential of antioxidants in breast cancer [J]. European review for medical and pharmacological sciences, 2022, 26(13): 4677-92.
[40] ROSSINO M G, LULLI M, AMATO R, et al. Oxidative Stress Induces a VEGF Autocrine Loop in the Retina: Relevance for Diabetic Retinopathy [J]. Cells, 2020, 9(6).
[41] ZHONG X, YU Y, WANG C, et al. Hippocampal proteomic analysis reveals the disturbance of synaptogenesis and neurotransmission induced by developmental exposure to organophosphate flame retardant triphenyl phosphate [J]. J Hazard Mater, 2021, 404(Pt B): 124111.
[42] ZHONG X, WU J, KE W, et al. Neonatal exposure to organophosphorus flame retardant TDCPP elicits neurotoxicity in mouse hippocampus via microglia-mediated inflammation in vivo and in vitro [J]. Archives of toxicology, 2020, 94(2): 541-52.
[43] TARANTINI S, VALCARCEL-ARES M N, YABLUCHANSKIY A, et al. Nrf2 Deficiency Exacerbates Obesity-Induced Oxidative Stress, Neurovascular Dysfunction, Blood-Brain Barrier Disruption, Neuroinflammation, Amyloidogenic Gene Expression, and Cognitive Decline in Mice, Mimicking the Aging Phenotype [J]. The journals of gerontology Series A, Biological sciences and medical sciences, 2018, 73(7): 853-63.
[44] ZHENG S, WANG Y, GUO W, et al. FOXO6 transcription inhibition of CTRP3 promotes OGD/R-triggered cardiac microvascular endothelial barrier disruption via SIRT1/Nrf2 signaling [J]. Folia morphologica, 2023.
[45] WANG D P, KANG K, SUN J, et al. URB597 and Andrographolide Improve Brain Microvascular Endothelial Cell Permeability and Apoptosis by Reducing Oxidative Stress and Inflammation Associated with Activation of Nrf2 Signaling in Oxygen-Glucose Deprivation [J]. Oxidative medicine and cellular longevity, 2022, 2022: 4139330.
[46] WANG Q, LIU Y, GUO J, et al. Microcystin-LR induces angiodysplasia and vascular dysfunction through promoting cell apoptosis by the mitochondrial signaling pathway [J]. Chemosphere, 2019, 218: 438-48.
[47] ZHANG Q, LIU J, DUAN H, et al. Activation of Nrf2/HO-1 signaling: An important molecular mechanism of herbal medicine in the treatment of atherosclerosis via the protection of vascular endothelial cells from oxidative stress [J]. Journal of advanced research, 2021, 34: 43-63.
[48] ZHANG H, YUAN B, HUANG H, et al. Gastrodin induced HO-1 and Nrf2 up-regulation to alleviate H2O2-induced oxidative stress in mouse liver sinusoidal endothelial cells through p38 MAPK phosphorylation [J]. Brazilian journal of medical and biological research = Revista brasileira de pesquisas medicas e biologicas, 2018, 51(10): e7439.
[49] ZHANG C, KONG X, MA D. miR-141-3p inhibits vascular smooth muscle cell proliferation and migration via regulating Keap1/Nrf2/HO-1 pathway [J]. IUBMB life, 2020, 72(10): 2167-79.
[50] YANG K, SONG H, YIN D. PDSS2 Inhibits the Ferroptosis of Vascular Endothelial Cells in Atherosclerosis by Activating Nrf2 [J]. Journal of cardiovascular pharmacology, 2021, 77(6): 767-76.
[51] SHA W, ZHAO B, WEI H, et al. Astragalus polysaccharide ameliorates vascular endothelial dysfunction by stimulating macrophage M2 polarization via potentiating Nrf2/HO-1 signaling pathway [J]. Phytomedicine : international journal of phytotherapy and phytopharmacology, 2023, 112: 154667.
[52] LIU L, WANG R, XU R, et al. Procyanidin B2 ameliorates endothelial dysfunction and impaired angiogenesis via the Nrf2/PPARγ/sFlt-1 axis in preeclampsia [J]. Pharmacological research, 2022, 177: 106127.
[53] LI H, ZHUANG W, XIONG T, et al. Nrf2 deficiency attenuates atherosclerosis by reducing LOX-1-mediated proliferation and migration of vascular smooth muscle cells [J]. Atherosclerosis, 2022, 347: 1-16.
[54] ASHINO T, YAMAMOTO M, YOSHIDA T, et al. Redox-sensitive transcription factor Nrf2 regulates vascular smooth muscle cell migration and neointimal hyperplasia [J]. Arteriosclerosis, thrombosis, and vascular biology, 2013, 33(4): 760-8.
[55] SHALABY F, ROSSANT J, YAMAGUCHI T P, et al. Failure of blood-island formation and vasculogenesis in Flk-1-deficient mice [J]. Nature, 1995, 376(6535): 62-6.
[56] VEIKKOLA T, KARKKAINEN M, CLAESSON-WELSH L, et al. Regulation of angiogenesis via vascular endothelial growth factor receptors [J]. Cancer research, 2000, 60(2): 203-12.
[57] ABEDI H, ZACHARY I. Vascular endothelial growth factor stimulates tyrosine phosphorylation and recruitment to new focal adhesions of focal adhesion kinase and paxillin in endothelial cells [J]. The Journal of biological chemistry, 1997, 272(24): 15442-51.
[58] HICKLIN D J, ELLIS L M. Role of the vascular endothelial growth factor pathway in tumor growth and angiogenesis [J]. Journal of clinical oncology : official journal of the American Society of Clinical Oncology, 2005, 23(5): 1011-27.
[59] WITTIG C, SCHEUER C, PARAKENINGS J, et al. Geraniol Suppresses Angiogenesis by Downregulating Vascular Endothelial Growth Factor (VEGF)/VEGFR-2 Signaling [J]. PloS one, 2015, 10(7): e0131946.
[60] WU Y, PAN B, ZHANG Z, et al. Caspase-4/11-Mediated Pulmonary Artery Endothelial Cell Pyroptosis Contributes to Pulmonary Arterial Hypertension [J]. Hypertension (Dallas, Tex : 1979), 2022, 79(3): 536-48.
[61] LAI Y C, PAN K T, CHANG G F, et al. Nitrite-mediated S-nitrosylation of caspase-3 prevents hypoxia-induced endothelial barrier dysfunction [J]. Circulation research, 2011, 109(12): 1375-86.
[62] DIMMELER S, ZEIHER A M. Endothelial cell apoptosis in angiogenesis and vessel regression [J]. Circulation research, 2000, 87(6): 434-9.
[63] SZEWCZYK A, JARMUSZKIEWICZ W, KOZIEL A, et al. Mitochondrial mechanisms of endothelial dysfunction [J]. Pharmacological reports : PR, 2015, 67(4): 704-10.
[64] DIKALOV S, ITANI H, RICHMOND B, et al. Tobacco smoking induces cardiovascular mitochondrial oxidative stress, promotes endothelial dysfunction, and enhances hypertension [J]. American journal of physiology Heart and circulatory physiology, 2019, 316(3): H639-h46.
[65] PENG W, CAI G, XIA Y, et al. Mitochondrial Dysfunction in Atherosclerosis [J]. DNA and cell biology, 2019, 38(7): 597-606.
[66] DAVIDSON S M, DUCHEN M R. Endothelial mitochondria: contributing to vascular function and disease [J]. Circulation research, 2007, 100(8): 1128-41.
[67] THURSTON G. Role of Angiopoietins and Tie receptor tyrosine kinases in angiogenesis and lymphangiogenesis [J]. Cell and tissue research, 2003, 314(1): 61-8.
[68] PITULESCU M E, SCHMIDT I, GIAIMO B D, et al. Dll4 and Notch signalling couples sprouting angiogenesis and artery formation [J]. Nature cell biology, 2017, 19(8): 915-27.
[69] LIU Z, FAN F, WANG A, et al. Dll4-Notch signaling in regulation of tumor angiogenesis [J]. Journal of cancer research and clinical oncology, 2014, 140(4): 525-36.
[70] HULTGREN N W, FANG J S, ZIEGLER M E, et al. Slug regulates the Dll4-Notch-VEGFR2 axis to control endothelial cell activation and angiogenesis [J]. Nature communications, 2020, 11(1): 5400.
[71] UNGVARI Z, TARANTINI S, KISS T, et al. Endothelial dysfunction and angiogenesis impairment in the ageing vasculature [J]. Nature reviews Cardiology, 2018, 15(9): 555-65.
[72] ALEXANDER Y, OSTO E, SCHMIDT-TRUCKSäSS A, et al. Endothelial function in cardiovascular medicine: a consensus paper of the European Society of Cardiology Working Groups on Atherosclerosis and Vascular Biology, Aorta and Peripheral Vascular Diseases, Coronary Pathophysiology and Microcirculation, and Thrombosis [J]. Cardiovascular research, 2021, 117(1): 29-42.